Pathway figure: The Long History of Iron in the Universe and in Health and Disease
Paper: The Long History of Iron in the Universe and in Health and Disease. Alex D. Sheftel, et al. Biochim Biophys Acta. ;1820(3):161-187. PMC3258305, Figure 2
Candidate Homo sapiens genes, from OCR of the figure and alias matching: TF, STEAP3, ABCB7

Caption: Most cells acquire iron by transferrin receptor (TfR)-mediated endocytosis of diferric transferrin (Tf) followed by the internalization of Tf-TfR complexes, eventuating in an acidified compartment whose pH promotes the release of iron from Tf. The iron is reduced by Steap3 and then released from Tf and then endosome through DMT1. The immediate fate of this released iron is unknown up to the point where it is transported across the inner mitochondrial membrane by Mfrn1 or Mfrn2. In mitochondria, iron is assembled into heme and iron sulfur clusters (Fe/S). Some of the heme is exported though an unknown mechanism for use by ER, peroxisomal, cytosolic, or nuclear hemoproteins. A not yet characterized intermediate (or possibly Fe/S cluster product) of the Fe/S biogenesis pathway (X) is exported through ABCB7 for the formation of extramitochondrial Fe/S cluster proteins. Iron outside of any subcellular compartment is comprised by the labile iron pool (“LIP”). Excess iron is stored in the ubiquitous iron storage protein, ferritin. Some cells may also export iron, also presumably from the LIP, by ferroportin (FPN).
